Type: protein
Organism: Homo sapiens

Curated causal relations that act on it:
MAD2L1BP (MAD2L1-binding protein) up-regulates the activity of [this protein] by binding.
  Evidence (PMID 25092294; Homo sapiens, HeLa cell): We have indeed showed that [this protein] action to disassemble the Cdc20–Mad2 complex requires the presence of p31comet (Fig. 3A). We furthermore found that the joint action of [this protein] and p31comet is also required for the release of Mad2 from MCC, for the complete disassembly of MCC and for relieving APC/C from checkpoint inhibition (Figs. 3 and and4).4).

EGFR (Epidermal growth factor receptor) up-regulates the quantity of [this protein] by phosphorylation at Tyr56 (HNIVFGDyTWTEFDE).
  Evidence (PMID 32860853; Homo sapiens, HEK-293 cell): Reciprocally, [this protein] was phosphorylated at tyrosine(Y) 56 by EGFRvIII and EGF-activated EGFR. Abrogating [this protein] Y56 phosphorylation dramatically attenuated [this protein] expression-enhanced EGFR signaling and GBM cell growth.

Regulated entity: TRIP13
Identifier: Q15645
Protein name: Pachytene checkpoint protein 2 homolog